MNXR152662: 3-oxo-meristoyl-[acyl-carrier protein] reductase

Reaction: H(+) (MNXM1) + O-(S-3-oxotetradecanoylpantetheine-4'-phosphoryl)-L-serine residue (MNXM728613) + NADPH (MNXM738702) = NADP(+) (MNXM5) + O-(S-3R-hydroxytetradecanoylpantetheine-4'-phosphoryl)-L-serine residue (MNXM728566)
Mass and charge balanced.
Compounds:
- H(+) (MNXM1; mnx:PROTON), H, charge 1, SMILES [H+]
- O-(S-3-oxotetradecanoylpantetheine-4'-phosphoryl)-L-serine residue (MNXM728613; chebi:78473), C28H49N3O10PS*2, charge -1, SMILES [*]N[C@@H](COP(=O)([O-])OCC(C)(C)[C@@H](O)C(=O)NCCC(=O)NCCSC(=O)CC(=O)CCCCCCCCCCC)C([*])=O
- NADPH (MNXM738702; chebi:57783), C21H26N7O17P3, charge -4, SMILES NC(=O)C1=CN([C@@H]2O[C@H](COP(=O)([O-])OP(=O)([O-])OC[C@H]3O[C@@H](N4C=NC5=C4N=CN=C5N)[C@H](OP(=O)([O-])[O-])[C@@H]3O)[C@@H](O)[C@H]2O)C=CC1
- NADP(+) (MNXM5; chebi:58349), C21H25N7O17P3, charge -3, SMILES NC(=O)C1=CC=C[N+]([C@@H]2O[C@H](COP(=O)([O-])OP(=O)([O-])OC[C@H]3O[C@@H](N4C=NC5=C4N=CN=C5N)[C@H](OP(=O)([O-])[O-])[C@@H]3O)[C@@H](O)[C@H]2O)=C1
- O-(S-3R-hydroxytetradecanoylpantetheine-4'-phosphoryl)-L-serine residue (MNXM728566; chebi:78474), C28H51N3O10PS*2, charge -1, SMILES [*]N[C@@H](COP(=O)([O-])OCC(C)(C)[C@@H](O)C(=O)NCCC(=O)NCCSC(=O)C[C@H](O)CCCCCCCCCCC)C([*])=O
EC numbers: 1.1.1.100 (3-oxoacyl-[acyl-carrier-protein] reductase); 2.3.1.85 (fatty-acid synthase system); 2.3.1.86 (fatty-acyl-CoA synthase system)

The same reaction in each source database:
- MetaCyc RXN-9536 (3-oxo-meristoyl-[acyl-carrier protein] reductase): a (3R)-3-hydroxytetradecanoyl-[acp] + NADP+ <= a 3-oxotetradecanoyl-[acp] + NADPH + H+
- MetaCyc RXN66-636: a (3R)-3-hydroxytetradecanoyl-[acp domain within a fatty acid synthase] + NADP+ <= a 3-oxotetradecanoyl-[acp domain within a fatty acid synthase] + NADPH + H+
